MNXR120489: L-serine--[L-seryl-carrier protein] ligase

Reaction: diphosphate (MNXM11) + O-[S-(L-seryl)pantetheine-4'-phosphoryl]-L-serine residue (MNXM148018) + AMP (MNXM728294) = a holo-[L-seryl-carrier protein] (MNXM162919) + ATP (MNXM3) + L-serine (MNXM737787)
Mass and charge balanced.
Compounds:
- diphosphate (MNXM11; chebi:33019), HO7P2, charge -3, SMILES [H]OP(=O)([O-])OP(=O)([O-])[O-]
- O-[S-(L-seryl)pantetheine-4'-phosphoryl]-L-serine residue (MNXM148018; chebi:144955), C17H31N4O10PS*2, charge 0, SMILES [*]N[C@@H](COP(=O)([O-])OCC(C)(C)[C@@H](O)C(=O)NCCC(=O)NCCSC(=O)[C@@H]([NH3+])CO)C([*])=O
- AMP (MNXM728294; chebi:456215), C10H12N5O7P, charge -2, SMILES NC1=NC=NC2=C1N=CN2[C@@H]1O[C@H](COP(=O)([O-])[O-])[C@@H](O)[C@H]1O
- a holo-[L-seryl-carrier protein] (MNXM162919; metacycM:holo-Seryl-Carrier-Proteins), C14H25N3O8PS*2, charge -1, SMILES [*]N[C@@H](COP(=O)([O-])OCC(C)(C)[C@@H](O)C(=O)NCCC(=O)NCCS)C([*])=O
- ATP (MNXM3; chebi:30616), C10H12N5O13P3, charge -4, SMILES NC1=NC=NC2=C1N=CN2[C@@H]1O[C@H](COP(=O)([O-])OP(=O)([O-])OP(=O)([O-])[O-])[C@@H](O)[C@H]1O
- L-serine (MNXM737787; chebi:33384), C3H7NO3, charge 0, SMILES [NH3+][C@@H](CO)C(=O)[O-]
EC numbers: 6.2.1.72 (L-serine--[L-seryl-carrier protein] ligase)

The same reaction in each source database:
- MetaCyc RXN-16906: a holo-[L-seryl-carrier protein] + L-serine + ATP => an L-seryl-[L-seryl-carrier protein] + AMP + diphosphate
